acetaldehyde biosynthesis II

Organisms with evidence: Populus deltoides
Source: MetaCyc

Identifier: PWY-6330
Synonyms: PDH-bypass; ligt-dark transition acetaldehyde biosynthesis
Pathway class: Acetaldehyde Biosynthesis; Phytoalexin Biosynthesis
Expected taxonomic range: Viridiplantae
Expected taxonomic range: Viridiplantae
References: PMID 19538397, 16665586, 16666209, 19698964, 12381119

Summary:
Acetaldehyde is released by plants into the atmosphere after a wide variety of stresses. Acetaldehyde is a potent antibiotic and its emission from damaged tissue may help prevent infections [PMID 12381119] and activate the expression of plant defense genes [Tadege98]. Enhanced acetaldehyde emissions have been observed following mechanical wounding, desiccation, freeze-thaw events, herbivore attack, ozone fumigation, high light, high temperature, and many other biotic and abiotic stresses.

Since acetaldehyde is reactive in the atmosphere, its emisions is of interest to atmospheric chemists, who are not able to account for large amounts of biogenic acetaldehyde [PMID 19538397].

Two models that explain the biosynthesis of acetaldehyde have been proposed. According to the model depicted here, which is related to light-dark transition, acetaldehyde is produced as a correction for imbalance in the cytosolic and mitochondrial pyruvate concentrations. This pathway premises on the hypothesis that the acetaldehyde is synthesized in the leaf itself by the action of tissue localized pyruvate decarboxylase, which is usually present in the leaf veins and petioles [PMID 19698964].

Reactions in order:
1. pyruvate + H+ => acetaldehyde + CO2 (EC 4.1.1.1; RXN-6161)
   enzyme: pyruvate decarboxylase, gene not recorded (protein pyruvate ferredoxin oxidoreductase α subunit + pyruvate ferredoxin oxidoreductase β subunit + pyruvate ferredoxin oxidoreductase δ subunit + pyruvate ferredoxin oxidoreductase γ subunit)
   enzyme: pyruvate decarboxylase [Saccharomyces cerevisiae], encoded by PDC5 (YLR134W)
   enzyme: pyruvate carboxy-lyase [Saccharomyces cerevisiae], encoded by PDC1 (YLR044C), PDC6 (YGR087C)
   enzyme: pyruvate decarboxylase [Pisum sativum], encoded by PDC1 (P51850)
   enzyme: pyruvate decarboxylase [Zymomonas mobilis], encoded by pdc (ZMO1360); cofactors: Mg2+, thiamine diphosphate
   enzyme: pyruvate decarboxylase, gene not recorded; inhibited by K+ (competitive), potassium chloride (competitive)
   enzyme: pyruvate decarboxylase [Chlamydomonas reinhardtii], encoded by PDC3
   enzyme: pyruvate decarboxylase [Pyrococcus furiosus], encoded by porG, porD, porB, porA

Genes (9): PDC5, PDC1, pdc, PDC6, PDC3, porG, porD, porB, porA
